Relations of Homo sapiens VRK1 in PhosphoSitePlus, through Pathway Commons

VRK1 controls phosphorylation of ATF2 [PMID 1661585, 10909971, 15105425, 21712546, 21983960, 22322096 and 7 more]; BANF1 [PMID 7937898, 9465049, 10908652, 11285238, 11792822, 12493765 and 25 more]; COIL [PMID 11102515, 21920476, 23312004, 24719451, 26068304]; H2AC11 [PMID 18669648, 20068231, 20929775, 21712546, 22071147, 22099307 and 12 more]; H2AC13 [PMID 18669648, 20068231, 20929775, 21712546, 22071147, 22099307 and 12 more]; H2AC15 [PMID 18669648, 20068231, 20929775, 21712546, 22071147, 22099307 and 12 more]; H2AC16 [PMID 18669648, 20068231, 20929775, 21712546, 22071147, 22099307 and 12 more]; H2AC17 [PMID 18669648, 20068231, 20929775, 21712546, 22071147, 22099307 and 12 more]; H3C1 [PMID 6281254, 10856237, 10911985, 10949293, 11314006, 11784863 and 173 more]; H3C10 [PMID 6281254, 10856237, 10911985, 10949293, 11314006, 11784863 and 173 more]; H3C11 [PMID 6281254, 10856237, 10911985, 10949293, 11314006, 11784863 and 173 more]; H3C12 [PMID 6281254, 10856237, 10911985, 10949293, 11314006, 11784863 and 173 more]; H3C2 [PMID 6281254, 10856237, 10911985, 10949293, 11314006, 11784863 and 173 more]; H3C3 [PMID 6281254, 10856237, 10911985, 10949293, 11314006, 11784863 and 173 more]; H3C4 [PMID 6281254, 10856237, 10911985, 10949293, 11314006, 11784863 and 173 more]; H3C6 [PMID 6281254, 10856237, 10911985, 10949293, 11314006, 11784863 and 173 more]; H3C7 [PMID 6281254, 10856237, 10911985, 10949293, 11314006, 11784863 and 173 more]; H3C8 [PMID 6281254, 10856237, 10911985, 10949293, 11314006, 11784863 and 173 more]; JUN [PMID 1496019, 1922387, 7737130, 7744008, 8072547, 8137421 and 143 more]; KAT5 [PMID 21712546, 23685072, 23749302, 24719451, 25159151, 25544752 and 1 more]; NR1I2 [PMID 18784074, 19617467, 22829544, 23264496, 26119819, 28911860 and 2 more]; TP53 [PMID 10606744, 10673501, 10733583, 10734067, 11244509, 11258706 and 23 more].
VRK1 has its phosphorylation controlled by PLK3 [PMID 17617371, 19103756, 20068231, 21712546, 23186163, 23749302 and 1 more].